Trichloroethanol (cpd04661) in ModelSEED biochemistry

formula C2H3Cl3O, charge 0, mass 148.0; SMILES OCC(Cl)(Cl)Cl; InChIKey KPWDGTGXUYRARH-UHFFFAOYSA-N

Synonyms: 2,2,2-Trichloroethanol

KEGG C07490; MetaCyc CPD-9673

Formed in:
- NADH + H+ + Chloral hydrate => H2O + NAD + Trichloroethanol (rxn04908, EC 1.1.1.1)
- NADH + O2 + H+ + 1,1,1-Trichloroethane => H2O + NAD + Trichloroethanol (rxn16010, EC 1.14.13.-)
- H2O + TCE <=> Trichloroethanol (rxn25398)
- 2 NADPH + O2 + 2 H+ + TCE => H2O + 2 NADP + Trichloroethanol (rxn43153)
Consumed in:
- UDPglucuronate + Trichloroethanol <=> UDP + H+ + Urochloralic acid (rxn04909, EC 2.4.1.17)
- NADPH + O2 + Trichloroethanol => H2O + NADP + 2 H+ + Trichloroacetate (rxn04910, EC 1.14.14.1)
- Trichloroethanol => 2 H+ + Chloral (rxn16011, EC 1.1.-.-)
- Trichloroethanol + UDP-GLUCOSE <=> UDP + H+ + trichloroethanol glucoside (rxn25399)
- UDP-glucose + Trichloroethanol <=> UDP + H+ + trichloroethanol glucoside (rxn37407)
- 2 NADPH + 2 O2 + H+ + Trichloroethanol => 3 H2O + 2 NADP + Trichloroacetate (rxn39787)
- O2 + Trichloroethanol => H2O + H+ + Trichloroacetate (rxn42342)